Organism: Homo sapiens
Source: DisGeNet, disease

Members (8):
PMP22, POMC, RAPGEF2, SAMD12, SCN1A, SCN9A, STXBP1, TNRC6A

Category: Myoclonic Epilepsy